Caption: Significantly altered genes by PEITC from the current study are presented in yellow boxes, and the effects of PEITC that have already been reported in previous studies are presented in blue boxes. All genes (ATF-2, p53, Hsp27, p57, BRCA2, IL-2) were upregulated. ATF-2, p53, Hsp27 are transcription factors which are all located downstream of MAPK signaling pathway (http://david.abcc.ncifcrf.gov/). Induction of ATF-2, p53 and Hsp27 in response to various stresses correlates with increased resistance to subsequent cellular damage []. Transcriptional activation of the p53 target genes plays a critical role in the cellular response to DNA damage, cellular stress and other signals regulating the cell cycle and apoptosis [, ]. IL-2 induces G2 cell cycle arrest via Akt pathway []. BRCA2 is essential for the maintenance of genetic stability through a function in DNA repair [].
Paper: Dietary Phenethyl Isothiocyanate Alters Gene Expression in Human Breast Cancer Cells. Young Jin Moon, et al. Evid Based Complement Alternat Med. 2011;2011:462525. PMC2952307, Figure 2
Pathway figure: Significantly altered genes by PEITC from the current study are presented in yellow boxes, and the effects of PEITC that have already been reported in previous studies are presented in blue boxes
